Dihydrochanoclavine-I aldehyde
KEGG compound C21897

Properties:
* Formula: C16H20N2O
* Exact mass: 256.1576
* Mol weight: 256.34

Reactions:
* Dihydrochanoclavine-I aldehyde + NADP+ <=> Chanoclavine-I aldehyde + NADPH + H+ (R12090, EC 1.3.1.100)
* Dihydrochanoclavine-I aldehyde + H+ <=> 6,8-Dimethyl-6,7-didehydroergoline + H2O (R12091)

Pathways:
* Indole alkaloid biosynthesis (map00901)
* Metabolic pathways (map01100)
* Biosynthesis of secondary metabolites (map01110)

Modules:
* Fumigaclavine biosynthesis, chanoclavine-I aldehyde => fumigaclavine C (M00964)
